Curated chemical-gene interactions, Comparative Toxicogenomics Database
Organism: Homo sapiens

The compound binds to protein:
- AR, ESR1 (PMID 12676605)

The compound results in increased activity of protein:
- ESR1 (PMID 15064155)
- NR1I3 (PMID 28927721)

Interactions in context:
- the compound binds to and results in increased activity of AR protein (PMID 12676605)
- the compound inhibits the reaction [Dihydrotestosterone binds to and results in increased activity of AR protein] (PMID 12676605)
- Dihydrotestosterone inhibits the reaction [the compound results in increased activity of AR protein] (PMID 15064155)
- the compound binds to and results in increased activity of ESR1 protein (PMID 12676605)
- the compound binds to and results in increased activity of NR1I2 protein (PMID 21115097)

Compound: 2,4,6-trichlorophenyl 4-nitrophenyl ether (MeSH C010422)
